yfjPQ
Escherichia coli K-12 MG1655, RegulonDB 14.5

Location: 2767710-2769486, forward strand
Promoter sequences: the transcription start is the capital letter

Genes in order:
1. yfjP (b2632): CP4-57 prophage; putative GTP-binding protein YfjP
2. yfjQ (b2633): CP4-57 prophage; DUF932 domain-containing protein YfjQ

Transcription units:
- yfjP, yfjQ. Weak evidence.
